Curated chemical-gene interactions, Comparative Toxicogenomics Database
Organism: Homo sapiens

The compound results in decreased activity of protein:
- HSD17B6, RDH16, RDH5 (PMID 39532263)
- FAAH (PMID 27659731)

Interactions in context:
- [the compound results in decreased activity of HSD17B6 protein] which results in decreased activity of AR protein (PMID 39532263)
- the compound binds to and results in increased activity of ESR1 protein (PMID 23567241)
- the compound binds to and results in increased activity of ESR2 protein (PMID 23567241)
- the compound inhibits the reaction [IYD protein results in increased metabolism of Monoiodotyrosine] (PMID 33352258)

Effects on cell and tissue processes:
- the compound affects positive regulation of intracellular estrogen receptor signaling pathway, in CHO Cells (PMID 23567241)

Compound: heptylparaben (MeSH C481602)
